Zdhhc5 (MGI:MGI:1923573)
GO-CAM causal activity model. Organism: Mus musculus.

Annotated activities:
- Zdhhc5 acts causally upstream of or within protein palmitoylation [direct assay: PMID 22325201]
- Zdhhc5 has palmitoyltransferase activity [direct assay: PMID 22325201]
- Zdhhc5 has protein binding; input Sstr5 [physical interaction: PMID 21820437]
Other statements:
- Zdhhc5 (located in dendrite) [direct assay: PMID 22325201]
- Zdhhc5 (located in plasma membrane) [direct assay: PMID 21820437]